Defective factor VIII causes hemophilia A

Organism: Homo sapiens
Source: Reactome R-HSA-9662001

Part of: Defects of Coagulation cascade
Sub-pathways:
- Defective F8 binding to the cell membrane
- Defective cofactor function of FVIIIa variant
- Defective F8 sulfation at Y1699
- Defective F8 cleavage by thrombin
- Defective F8 accelerates dissociation of the A2 domain
- Defective F8 secretion
- Defective F8 binding to von Willebrand factor

Hemophilia A is an X‐chromosome‐linked recessive bleeding disorder defined by a qualitative and/or quantitative factor VIII (FVIII, F8) deficiency (Salen P & Babiker HM 2019). Patients affected by the mild form of the disease (FVIII activity 0.05–0.4 IU/mL) suffer from bleedings occurring after trauma or surgery. In severe hemophilia A patients (FVIII activity<0.01 IU/mL) bleedings occur spontaneously, whereas moderate hemophilia A patients (FVIII activity 0.01–0.05 IU/mL present with an intermediate bleeding phenotype (White GC 2nd et al. 2001). In healthy individuals, FVIII is synthesized as an ∼ 300-kDa glycoprotein by hepatocytes, liver sinusoidal endothelial cells, and certain types of endothelial cells (Wion KL et al. 1995; Jacquemin M et al. 2006; Shahani T et al. 2009; Turner NA & Moake JL 2015). The FVIII protein contains a domain sequence A1-A2-B-ap-A3-C1-C2 and circulates as an A1-A2-B:ap-A3-C1-C2 heterodimer bound noncovalently to the von Willebrand factor (vWF) protein. vWF protects FVIII from rapid clearance (Lenting PJ et al. 2007). During the activation of FVIII by thrombin to FVIIIa, the B domain and an activation peptide (ap) are released, and cleavage between the A1 and A2 domains produces an A1:A2:A3-C1-C2 heterotrimer (Lollar P & Parker ET 1991; Nogami K et al. 2005; Newell JL & Fay PJ 2007; 2009). Once activated, FVIIIa dissociates from vWF and binds to the membrane of activated platelets to assemble with activated factor IX (FIXa) (Gilbert GE & Arena AA 1996; Ahmad SS et al. 2003; Panteleev MA et al. 2004; Ngo JC et al. 2008). At physiologic concentrations, the A2 subunit spontaneously dissociates, leading to loss of FVIIIa cofactor activity (Lollar P & Parker CG 1990).
Hemophilia A results from a broad spectrum of mutations that occur along the entire length of the F8 gene causing diverse molecular phenotypes that result in similar disease states (Peyvandi F et al. 2016). Together with missense mutations being the most common type of mutations in hemophilia A, a relatively frequent cause is ascribable to nonsense and splice site mutations, deletions/insertions and promoter mutations (Hakeos WH et al. 2002; Wei W et al. 2017; Jacquemin M et al. 2000; Amano K et al. 1998; Gilbert GE et al. 2012; Pahl S et al. 2014; Peyvandi F et al. 2016). In addition, the inversion of intron 1 or 22 in the F8 gene is responsible for approximately half of severely affected hemophilia A patients (Antonarakis SE et al. 1995). Although specific FVIII missense mutations correlate with defects including decreased secretion or stability and specific functional impairment of FVIII, the mechanisms of the majority of missense mutations are poorly understood (Hakeos WH et al. 2002; Wei W et al. 2017, 2018; Jacquemin M et al. 2000; Amano K et al. 1998; Gilbert GE et al. 2012; Pahl S et al. 2014). The Reactome module describes several molecular mechanisms underlying hemophilia A which include:(1) low-level secretion of defective FVIII molecule as a result of impaired FVIII folding and intracellular processing, (2) reduced ability of FVIII variants to bind to von Willebrand factor (VWF) that leads to instability of FVIII variants in the plasma, (3) abnormal interaction of defective FVIII with FIXa. Defects in FVIII activity may also result in potentially slowing down FVIII activation by thrombin or altering stability of activated FVIIIa.
Evidence (PubMed): 29261993, 19240027, 11307831, 1905722, 20351306, 29444815, 24108539, 12871539, 22613792, 26897598, 8626656, 17595160, 12871450, 10910910, 3932885, 2295651, 17425686, 12428094, 28327546, 9427707, 26473492, 18400180, 15705787, 7728145, 15104540

Genes (sub-pathways included) (7): F10, F2, F8, F9, TPST1, TPST2, VWF